Curated chemical-gene interactions, Comparative Toxicogenomics Database
Organism: Homo sapiens

Effects on cell and tissue processes:
- the compound analog results in increased cellular response to DNA damage stimulus, in A549 Cells (PMID 30366057)
- the compound results in increased cellular response to DNA damage stimulus, in A549 Cells (PMID 30366057)

Compound: dehydroretronecine (MeSH C007241)
